One subsystem of hp26695 (BioModels MODEL2404260001), a genome-scale metabolic model of an unnamed organism: 8 reactions and 4 genes.
The model assigns no subsystems; reactions are grouped by the KEGG pathway of their KEGG reaction, so a group may be only a fragment of its pathway.

1. Dihydrofolate reductase, EC 1.5.1.3
   7,8-Dihydrofolate + H+ + NADPH → 5,6,7,8-Tetrahydrofolate + NADP+  (cytosol)

2. Glycine hydroxymethyltransferase, reversible, EC 2.1.2.1
   L-Serine + 5,6,7,8-Tetrahydrofolate ⇌ 5,10-Methylenetetrahydrofolate + Glycine + H2O  (cytosol)
   Genes: glyA

3. Methylenetetrahydrofolate dehydrogenase (NADP), EC 1.5.1.5
   5,10-Methylenetetrahydrofolate + NADP+ ⇌ 5,10-Methenyltetrahydrofolate + NADPH  (cytosol)
   Genes: folD

4. Methenyltetrahydrofolate cyclohydrolase, EC 3.5.4.9
   5,10-Methenyltetrahydrofolate + H2O ⇌ 10-Formyltetrahydrofolate + H+  (cytosol)
   Genes: folD

5. Formyltetrahydrofolate deformylase, EC 3.5.1.10
   10-Formyltetrahydrofolate + H2O → Formate + H+ + 5,6,7,8-Tetrahydrofolate  (cytosol)
   Genes: purU

6. Formate-tetrahydrofolate ligase, EC 6.3.4.3
   ATP C10H12N5O13P3 + Formate + 5,6,7,8-Tetrahydrofolate → 10-Formyltetrahydrofolate + ADP C10H12N5O10P2 + Phosphate  (cytosol)
   Genes: folD

7. Methionyl-tRNA formyltransferase, EC 2.1.2.9
   L-Methionyl-tRNA (Met) + 10-Formyltetrahydrofolate → N-Formylmethionyl-tRNA + H+ + 5,6,7,8-Tetrahydrofolate  (cytosol)
   Genes: fmt

8. 5,10-methylenetetrahydrofolate reductase (NADH), EC 1.5.1.20
   H+ + 5,10-Methylenetetrahydrofolate + NADH → 5-Methyltetrahydrofolate + NAD+  (cytosol)

Genes: glyA, purU, folD, fmt

Subsystem: One carbon pool by folate